Recon 2: Vitamin B6 metabolism
Organism: Homo sapiens
11 reactions and 4 genes.

1. hypothetical enyme (HYPOE), EC 3.1.3.74
   H2O + Pyridoxamine 5'-phosphate => phosphate + Pyridoxamine  (cytosol)
   Genes: PDXP
   Evidence: PMID 14522954, 6380540

2. pyridoxamine kinase (PYDAMK), EC 2.7.1.35
   ATP + Pyridoxamine => ADP + H+ + Pyridoxamine 5'-phosphate  (cytosol)
   Genes: PDXK

3. pyridoxamine 5'-phosphate oxidase (PYAM5POr), EC 1.4.3.5
   H2O + O2 + Pyridoxamine 5'-phosphate => Hydrogen peroxide + Ammonium + Pyridoxal 5'-phosphate  (cytosol)
   Genes: PNPO
   Evidence: PMID 6380540

4. Pyridoxal 5-phosphate phosphatase (PYDXPP), EC 3.1.3.74
   H2O + Pyridoxal 5'-phosphate => phosphate + Pyridoxal  (cytosol)
   Genes: PDXP
   Evidence: PMID 14522954, 6380540

5. pyridoxal dehydrogenase (PYDXDH), EC 1.2.3.1
   H2O + O2 + Pyridoxal => Hydrogen peroxide + 4-pyridoxate  (cytosol)
   Genes: AOX1
   Evidence: PMID 6380540

6. pyridoxal kinase (PYDXK), EC 2.7.1.35
   ATP + Pyridoxal => ADP + H+ + Pyridoxal 5'-phosphate  (cytosol)
   Genes: PDXK

7. Pyridoxamine:oxygen oxidoreductase (deaminating) Vitamin B6 metabolism EC:1.4.3.5 (r0388)
   H2O + O2 + Pyridoxamine <=> Hydrogen peroxide + Ammonium + Pyridoxal  (cytosol)
   Genes: PNPO
   Evidence: PMID 6088736, 9601034

8. Pyridoxine:oxygen oxidoreductase (deaminating) Vitamin B6 metabolism EC:1.1.3.12 (r0389)
   O2 + Pyridoxine <=> Hydrogen peroxide + Pyridoxal  (cytosol)
   Genes: PNPO
   Evidence: PMID 6088736, 9601034

9. pyridoxine 5'-phosphate oxidase (PDX5PO), EC 1.4.3.5
   O2 + Pyridoxine 5'-phosphate => Hydrogen peroxide + Pyridoxal 5'-phosphate  (cytosol)
   Genes: PNPO
   Evidence: PMID 15182361, 6380540

10. Pyridoxine 5-phosphate phosphatase (PDXPP), EC 3.1.3.74
   H2O + Pyridoxine 5'-phosphate => phosphate + Pyridoxine  (cytosol)
   Genes: PDXP
   Evidence: PMID 14522954, 6380540

11. pyridoxine kinase (PYDXNK), EC 2.7.1.35
   ATP + Pyridoxine => ADP + H+ + Pyridoxine 5'-phosphate  (cytosol)
   Genes: PDXK

Genes: PDXP, PNPO, PDXK, AOX1